cobra venom factor
Cavia porcellus, Comparative Toxicogenomics Database, MeSH C016310

Effects on cell and tissue processes:
- cobra venom factor results in increased complement activation, in Serum (PMID 8014028)
- Heparin analog inhibits the reaction [cobra venom factor results in increased complement activation], in Serum (PMID 8014028)
- Heparin inhibits the reaction [cobra venom factor results in increased complement activation], in Serum (PMID 8014028)
